A biochemical reaction

[Equation]
UDP-glucose + Anthocyanidin 3-O-beta-D-glucoside <=> UDP + Anthocyanidin-3,5-diglucoside

[Compounds]
UDP (C00015, C9H14N2O12P2)
UDP-glucose (C00029, C15H24N2O17P2)
Anthocyanidin-3,5-diglucoside (C06361, C27H29O15R2)
Anthocyanidin 3-O-beta-D-glucoside (C15539, C21H19O10R2)

[Substrate-product pairs]
UDP / UDP-glucose (RC00005)
Anthocyanidin-3,5-diglucoside / Anthocyanidin 3-O-beta-D-glucoside (RC00171)

The reaction described above: UDP-alpha-D-glucose:anthocyanidin-3-O-beta-D-glucoside 5-O-glucosyltransferase
KEGG reaction R10262

[Enzymes]
anthocyanidin 3-O-glucoside 5-O-glucosyltransferase (EC 2.4.1.298)

[Cross-references]
RHEA: 35426
